iEC1356_Bl21DE3: Alternate Carbon
Organism: Escherichia coli BL21(DE3)
2 reactions and 1 gene.
The model file names no subsystems; reactions are grouped by the subsystem or pathway that their identifiers have in BiGG, VMH, KEGG or MetaCyc, so a group may be only a fragment of its pathway.

reaction | equation | compartment | EC | gene rule | PMID
ACONIs: Aconitate isomerase (spontaneous) | Trans-Aconitate ⇌ Cis-Aconitate | cytosol | 5.3.3.7 | none (spontaneous) | -
ACONMT: Trans-aconitate methyltransferase | Trans-Aconitate + S-Adenosyl-L-methionine → E-3-carboxy-2-pentenedioate 6-methyl ester + S-Adenosyl-L-homocysteine | cytosol | 2.1.1.144 | ECD_RS07845 | -